POU3F1: pathway-derived functional interactions
Reactome functional interaction network. Organism: Homo sapiens.

POU3F1 acts on [expression control] AVP, GNRH1, IFNAR1, OXT.
POU3F1 acts on and is inhibited (-) by [activation, inhibition] GBX2.
POU3F1 is functionally linked, without direction, to [same complex, same reaction, shared input] ZNF521.
POU3F1 is functionally linked, without direction, to [same complex, shared input] POU3F2, SOX10.
POU3F1 is functionally linked, without direction, to [same reaction] POU5F1, SOX2, ZEB2.